1-amino-8-nitropyrene
Homo sapiens, Comparative Toxicogenomics Database, MeSH C067399

Interactions in context:
- [AKR1C1 protein results in increased degradation of 1,8-dinitropyrene] which results in increased abundance of 1-amino-8-nitropyrene (PMID 36399404)
- [AKR1C3 protein results in increased degradation of 1,8-dinitropyrene] which results in increased abundance of 1-amino-8-nitropyrene (PMID 36399404)
